Reaction: abieta-8,11,13-triene (MNXM11312) + a reduced flavin (MNXM728238) + O2 (MNXM735438) = ferruginol (MNXM53319) + an oxidized flavin (MNXM729100) + H2O (WATER)
Not balanced or not checked.
Compounds:
- abieta-8,11,13-triene (MNXM11312; chebi:86062), C20H30, charge 0, SMILES CC(C)C1=CC=C2C(=C1)CC[C@H]1C(C)(C)CCC[C@]21C
- a reduced flavin (MNXM728238; chebi:62787), C12H11N4O2*, charge 0, SMILES [*]N1C2=CC(C)=C(C)C=C2NC2=C1NC(=O)NC2=O
- O2 (MNXM735438; chebi:15379), O2, charge 0, SMILES O=O
- ferruginol (MNXM53319; chebi:78274), C20H30O, charge 0, SMILES CC(C)C1=C(O)C=C2C(=C1)CC[C@H]1C(C)(C)CCC[C@]21C
- an oxidized flavin (MNXM729100; chebi:60531), C12H8N4O2*, charge -1, SMILES [*]N1C2=CC(C)=C(C)C=C2N=C2C(=O)[N-]C(=O)N=C21
- H2O (WATER; mnx:WATER), H2O, charge 0, SMILES [H]O[H]

The same reaction in each source database:
- MetaCyc: abieta-8,11,13-triene + a reduced [NADPH-hemoprotein reductase] + dioxygen => ferruginol + an oxidized [NADPH-hemoprotein reductase] + H2O

Names: ferruginol synthase
EC numbers: 1.14.14.175 (ferruginol synthase)
Source identifiers: MetaCyc RXN-16786
MetaNetX MNXR191641
